MNXR102793: Phosphatidylinositol 4-phosphate phospholipase C (C16:0,C18:1)

Reaction: 1D-myo-inositol 1,4-bisphosphate + Diacylglycerol (homo sapiens, C16:0, C18:1) cytosol = 1-Phosphatidyl-1D-myo-inositol 4-phosphate (homo sapiens, C16:0, C18:1) + H2O
Not balanced or not checked.
Compounds:
- 1D-myo-inositol 1,4-bisphosphate (MNXM1103941; chebi:58282), C6H10O12P2, charge -4, SMILES O=P([O-])([O-])O[C@H]1[C@H](O)[C@@H](O)[C@H](OP(=O)([O-])[O-])[C@@H](O)[C@H]1O
- Diacylglycerol (homo sapiens, C16:0, C18:1) cytosol (MNXM145898; biggM:dag_hs_16_0_18_1)
- 1-Phosphatidyl-1D-myo-inositol 4-phosphate (homo sapiens, C16:0, C18:1) (MNXM146434; biggM:pail4p_hs_16_0_18_1)
- H2O (WATER; mnx:WATER), H2O, charge 0, SMILES [H]O[H]

The same reaction in each source database:
- BiGG PI4PLC_16_0_18_1 (Phosphatidylinositol 4-phosphate phospholipase C (C16:0,C18:1)): H+ + 1D-myo-Inositol 1,4-bisphosphate + Diacylglycerol (homo sapiens, C16:0, C18:1) cytosol = H2O H2O + 1-Phosphatidyl-1D-myo-inositol 4-phosphate (homo sapiens, C16:0, C18:1)
